2,6-dioxo-6-phenylhexa-3-enoate hydrolase (EC 3.7.1.8): catalytic mechanism

2-Hydroxyl-6-oxo-6-phenylhexa-2,4-dienoic acid hydrolase (BphD) hydrolyses an unusual C-C bond of 2-hydroxy-6-oxo-6-phenylhexa-2,4-dienoic acid (HOPDA) to produce benzoic acid and 2-hydroxy-2,4-pentadienoic acid (HPD). HOPDA is an aromatic compound generated in a biphenyl/polychlorinated biphenyl (PCB) degradation pathway of bacteria. It is a member of the alpha/beta hydrolase superfamily and has the canonical Ser-His-Asp triad. There has been a lot of debate as to the exact mechanism of this enzyme.
Reference protein: Q75WN8
Reaction: 2,6-dioxo-6-phenylhexa-3-enoate(1-) (CHEBI:64675) + water (CHEBI:15377) => hydron (CHEBI:15378) + benzoate (CHEBI:16150) + 2-oxopent-4-enoate (CHEBI:11641)

Catalytic residues:
- Asn110 (Asn109 in PDB 1c4x chain A, CATH 3.40.50.1820): electrostatic stabiliser
- Trp265 (Trp264 in PDB 1c4x chain A, CATH 3.40.50.1820): electrostatic stabiliser
- Asp236 (Asp235 in PDB 1c4x chain A, CATH 3.40.50.1820): modifies pKa
- Ser111 (Ser110 in PDB 1c4x chain A, CATH 3.40.50.1820): covalent catalysis, electrostatic stabiliser, proton shuttle (general acid/base)
- His264 (His263 in PDB 1c4x chain A, CATH 3.40.50.1820): proton shuttle (general acid/base)
- Gly41 (Gly40 in PDB 1c4x chain A, CATH 3.40.50.1820), main-N: electrostatic stabiliser
- Met112 (Met111 in PDB 1c4x chain A, CATH 3.40.50.1820), main-N: electrostatic stabiliser
- Arg187 (Arg186 in PDB 1c4x chain A, CATH 3.40.50.1820): electrostatic destabiliser, steric role

Mechanism proposal 1 (rating 3 of 3): The exact mechanism is currently unclear and two proposals have been put forward. The first (shown here) suggests that the Ser-His-Asp triad of the alpha/beta hydrolase fold superfamily members performs in the traditional way, with a covalent intermediate being formed between the serine and substrate. In this mechanism, the free enzyme (E) binds and the 2-hydroxy-6-oxo-6-phenylhexa-2,4-dienoic acid substrate undergoes keto-enol tautomerisation (via His263-catalysed transfer of a proton to the proS position at C-5), generating the first intermediate. Nucleophilic attack of Ser110 on this intermediate generates the first tetrahedral (covalently bound) intermediate, the negative charge of which is stabilised by the main chain amide protons of the 'oxyanion hole' residues, Met111 and Gly40. Collapse of this intermediate involves C-C fragmentation onto the re face of the double bond, generating the acyl-enzyme intermediate, and releasing 2-hydroxy-penta-2,4-dienoic acid with the inserted proton at the H-5E position. His263 activates water to attack at the acyl-enzyme carbonyl, generating the second tetrahedral intermediate, collapse of which releases benzoate and regenerates free enzyme.
Step 1. 
References: The Molecular Basis for Inhibition of BphD, a C-C Bond Hydrolase Involved in Polychlorinated Biphenyls Degradation: LARGE 3-SUBSTITUENTS PREVENT TAUTOMERIZATION (PMID:17932031); Crystal structure of 2-hydroxyl-6-oxo-6-phenylhexa-2,4-dienoic acid (HPDA) hydrolase (BphD enzyme) from the Rhodococcus sp. strain RHA1 of the PCB degradation pathway (PMID:11399084); The Catalytic Serine ofmeta-Cleavage Product Hydrolases Is Activated Differently for C–O Bond Cleavage Than for C–C Bond Cleavage (PMID:22747426); Kinetic and Structural Insight into the Mechanism of BphD, a C−C Bond Hydrolase from the Biphenyl Degradation Pathway† (PMID:16964968); A Substrate-Assisted Mechanism of Nucleophile Activation in a Ser–His–Asp Containing C–C Bond Hydrolase (PMID:24067021); Identification of an Acyl-Enzyme Intermediate in ameta-Cleavage Product Hydrolase Reveals the Versatility of the Catalytic Triad (PMID:22339283); doi:10.1039/c5ra09939k; The Tautomeric Half-reaction of BphD, a C-C Bond Hydrolase: KINETIC AND STRUCTURAL EVIDENCE SUPPORTING A KEY ROLE FOR HISTIDINE 265 OF THE CATALYTIC TRIAD (PMID:17442675)

Mechanism proposal 2 (rating 2 of 3): The exact mechanism is currently unclear and two proposals have been put forward. This second mechanism proposal involves the formation of a gem-diolate intermediate. In this mechanism, the histidine of the Ser-His-Asp triad acts as a general acid/base and the serine acts to stabilise the reactive intermediates. In this mechanism, the substrate is bound as the dienol form and deprotonated initially by His263. After a fast ketonization step, the C-6 ketone is twisted towards Ser110 and positioned for the nucleophilic attack of the catalytic water molecule, which is deprotonated by His263 and positioned by Ser110 through a strong hydrogen bond.
Step 1. 
References: Catalytic Role for Arginine 188 in the C−C Hydrolase Catalytic Mechanism forEscherichia coliMhpC andBurkholderia xenovoransLB400 BphD† (PMID:17029402); Evidence for agem-Diol Reaction Intermediate in Bacterial C−C Hydrolase Enzymes BphD and MhpC from13C NMR Spectroscopy† (PMID:17029401); Synthetic 6-aryl-2-hydroxy-6-ketohexa-2,4-dienoic acid substrates for C–C hydrolase BphD: investigation of a general base catalytic mechanism (PMID:15480459); Catalytic Mechanism of C–C Hydrolase MhpC from Escherichia coli: Kinetic Analysis of His263 and Ser110 Site-directed Mutants (PMID:15663941); Investigation of a general base mechanism for esterhydrolysis in C–C hydrolase enzymes of the α/β-hydrolase superfamily: a novel mechanism for the serine catalytic triad (PMID:17252134); The Structure of the C–C Bond Hydrolase MhpC Provides Insights into its Catalytic Mechanism (PMID:15663942); doi:10.1021/bi9923095
